Caption: Proposed model for cyclic adenosine monophosphate–protein kinase A (cAMP–PKA)‐mediated transcriptional and signalling pathways in Fusarium graminearum based on transcriptomics analysis of the Δfac1 and Δcpk1 mutants. Environmental cues and first messengers are perceived by G protein‐coupled receptors, and G proteins are activated to generate cAMP through adenylate cyclase FAC1. cAMP then binds to the regulatory subunit of PKA (PKR: FGSG_09908) and releases catalytic subunits of PKA (CPK1, CPK2) that regulate downstream cellular functions. cAMP‐dependent processes can be FAC1 dependent (FAC1‐unique and FAC1–CPK1) or independent (CPK1‐unique), regulating a variety of functions (blue boxes) that are both basic housekeeping and specialized. All genes downstream of and including FAC1 and CPK1 in this network are differentially expressed in the Δfac1 and Δcpk1 mutants based on microarray analysis. The correlation of phenotypes and key regulators (protein kinases and transcription factors) is primarily based on F. graminearum phenome data described in FgTFPD (Son et al., ), previous kinome phenotype data (Wang et al., ) and the Pathogen–Host Interaction (PHI) Database (Winnenburg et al., ). Cellular function association is based on functional enrichment of differentially expressed genes (DEGs) in the Δfac1 and Δcpk1 mutants (Table S2) using FunCat (Munich Information Center for Protein Sequences, MIPS). The F. graminearum gene annotation is derived from the F. graminearum genome annotation database (MIPS) and yeast homology information (Saccharomyces Genome Database). DON, deoxynivalenol; ZEA, zearalenone.
Paper: Conservation and divergence of the cyclic adenosine monophosphate–protein kinase A (cAMP–PKA) pathway in two plant‐pathogenic fungi: Fusarium graminearum and F. verticillioides . Li Guo, et al. Mol Plant Pathol. 2016 Feb;17(2):196-209. PMC4736682, F2
Pathway figure: Proposed model for cyclic adenosine monophosphate–protein kinase A (cAMP–PKA)‐mediated transcriptional and signalling pathways in Fusarium graminearum based on transcriptomics analysis of the Δfac1 and Δcpk1 mutants
